# mAGP
KEGG compound C22879
Also called: Mycolyl-AGP; Mycolyl-arabinogalactan-peptidoglycan

Reactions
  Trehalose monomycolate + AGP <=> alpha,alpha-Trehalose + mAGP (R13278, EC 2.3.1.-)

Pathways
  Mycolic acid biosynthesis (map00074)
  Arabinogalactan biosynthesis - Mycobacterium (map00572)
  Metabolic pathways (map01100)

Modules
  Mycolic acid biosynthesis, meromycolic acid + alpha-carboxyacyl-CoA + trehalose => TMM => TDM/mAGP/GMM (M00887)

Cross-references
  PubChem: 497620231
